Candidate Homo sapiens genes, from OCR of the figure and alias matching: CUL3, KEAP1, MAF

Caption: Schematic overview of the Nrf2/Keap1 signaling pathway in homeostatic and stress conditions.Abbreviations: ARE, antioxidant response element; CuI3, Cullin-3; Maf, musculoaponeurotic fibrosarcoma; RNS, reactive nitrogen species; ROS, reactive oxygen species; Ub, ubiquitination.
Paper: Design and development of Nrf2 modulators for cancer chemoprevention and therapy: a review. Matej Sova, et al. Drug Des Devel Ther. 2018;12:3181-3197. PMC6161735, F1
Pathway figure: Nrf2/Keap1 signaling pathway in homeostatisis and stress
